5-Methoxypsoralen
Homo sapiens, Comparative Toxicogenomics Database, MeSH D000078223

5-Methoxypsoralen results in increased expression of protein:
- BAX, BBC3, CDKN1A, PTEN (PMID 30576070)

5-Methoxypsoralen results in decreased activity of protein:
- ABCB1, ABCC2, ABCG2 (PMID 29079042)

5-Methoxypsoralen results in increased expression of mRNA:
- ABCB1, ABCC1, ABCG2 (PMID 29079042)

5-Methoxypsoralen results in increased cleavage of protein:
- CASP3, CASP9 (PMID 30576070)

5-Methoxypsoralen results in decreased expression of protein:
- CCNE1, CDK2 (PMID 30576070)

5-Methoxypsoralen results in decreased expression of mRNA:
- ABCC2 (PMID 29079042)

5-Methoxypsoralen results in decreased phosphorylation of protein:
- AKT1 (PMID 30576070)

5-Methoxypsoralen metabolite affects the activity of protein:
- TP53 (PMID 35435491)

Interactions in context:
- [5-Methoxypsoralen results in decreased activity of ABCB1 protein] which results in decreased export of and results in increased abundance of Daunorubicin (PMID 29079042)
- Verapamil inhibits the reaction [5-Methoxypsoralen results in decreased activity of ABCB1 protein] (PMID 29079042)
- Verapamil inhibits the reaction [[5-Methoxypsoralen results in decreased activity of ABCB1 protein] which results in decreased export of and results in increased abundance of Daunorubicin] (PMID 29079042)
- [5-Methoxypsoralen results in decreased activity of ABCC2 protein] which results in decreased export of and results in increased abundance of Daunorubicin (PMID 29079042)
- Indomethacin inhibits the reaction [5-Methoxypsoralen results in decreased activity of ABCC2 protein] (PMID 29079042)
- Indomethacin inhibits the reaction [[5-Methoxypsoralen results in decreased activity of ABCC2 protein] which results in decreased export of and results in increased abundance of Daunorubicin] (PMID 29079042)
- [5-Methoxypsoralen results in decreased activity of ABCG2 protein] which results in decreased export of and results in increased abundance of Mitoxantrone (PMID 29079042)
- Novobiocin inhibits the reaction [5-Methoxypsoralen results in decreased activity of ABCG2 protein] (PMID 29079042)
- Novobiocin inhibits the reaction [[5-Methoxypsoralen results in decreased activity of ABCG2 protein] which results in decreased export of and results in increased abundance of Mitoxantrone] (PMID 29079042)
- pifithrin inhibits the reaction [5-Methoxypsoralen results in decreased phosphorylation of AKT1 protein] (PMID 30576070)
- pifithrin inhibits the reaction [5-Methoxypsoralen results in increased expression of BAS protein] (PMID 30576070)
- pifithrin inhibits the reaction [5-Methoxypsoralen results in increased expression of BBC3 protein] (PMID 30576070)
- pifithrin inhibits the reaction [5-Methoxypsoralen results in increased cleavage of CASP3 protein] (PMID 30576070)
- pifithrin inhibits the reaction [5-Methoxypsoralen results in increased cleavage of CASP9 protein] (PMID 30576070)
- pifithrin inhibits the reaction [5-Methoxypsoralen results in increased expression of CDKN1A protein] (PMID 30576070)
- pifithrin inhibits the reaction [5-Methoxypsoralen results in increased expression of PTEN protein] (PMID 30576070)
- 5-Methoxypsoralen results in increased expression of and results in increased phosphorylation of TP53 protein (PMID 30576070)
- 5-Methoxypsoralen promotes the reaction [UGT1A1 protein results in increased glucuronidation of Bilirubin] (PMID 17599282)

Effects on cell and tissue processes:
- 5-Methoxypsoralen results in increased apoptotic process, in Colon, Cell Line, Tumor (PMID 30576070)
- pifithrin inhibits the reaction [5-Methoxypsoralen results in increased apoptotic process], in Colon, Cell Line, Tumor (PMID 30576070)
- [5-Methoxypsoralen results in increased negative regulation of mitotic cell cycle] which affects G0 to G1 transition, in Colon, Cell Line, Tumor (PMID 30576070)
- pifithrin inhibits the reaction [[5-Methoxypsoralen results in increased negative regulation of mitotic cell cycle] which affects G0 to G1 transition], in Colon, Cell Line, Tumor (PMID 30576070)
- 5-Methoxypsoralen results in increased negative regulation of mitotic cell cycle, in Colon, Cell Line, Tumor (PMID 30576070)
- pifithrin inhibits the reaction [5-Methoxypsoralen results in increased negative regulation of mitotic cell cycle], in Colon, Cell Line, Tumor (PMID 30576070)
- 5-Methoxypsoralen promotes the reaction [Cisplatin results in decreased positive regulation of cell population proliferation], in Ovary, Cell Line, Tumor (PMID 29079042)
- 5-Methoxypsoralen promotes the reaction [Daunorubicin results in decreased positive regulation of cell population proliferation], in Stomach, Cell Line, Tumor (PMID 29079042)
- 5-Methoxypsoralen promotes the reaction [Daunorubicin results in decreased positive regulation of cell population proliferation], in Ovary, Cell Line, Tumor (PMID 29079042)
- 5-Methoxypsoralen promotes the reaction [Mitoxantrone results in decreased positive regulation of cell population proliferation], in Mammary Glands, Human, MCF-7 Cells (PMID 29079042)
- 5-Methoxypsoralen results in decreased positive regulation of cell population proliferation, in Stomach, Cell Line, Tumor (PMID 29079042)
- 5-Methoxypsoralen results in decreased positive regulation of cell population proliferation, in Ovary, Cell Line, Tumor (PMID 29079042)
- 5-Methoxypsoralen results in decreased positive regulation of cell population proliferation, in Mammary Glands, Human, MCF-7 Cells (PMID 29079042)
- [5-Methoxypsoralen results in decreased xenobiotic export from cell] which results in increased response to antineoplastic agent, in Stomach, Cell Line, Tumor (PMID 29079042)
- [5-Methoxypsoralen results in decreased xenobiotic export from cell] which results in increased response to antineoplastic agent, in Ovary, Cell Line, Tumor (PMID 29079042)
- [5-Methoxypsoralen results in decreased xenobiotic export from cell] which results in increased response to antineoplastic agent, in Mammary Glands, Human, MCF-7 Cells (PMID 29079042)
- 5-Methoxypsoralen results in decreased xenobiotic export from cell, in Stomach, Cell Line, Tumor (PMID 29079042)
- 5-Methoxypsoralen results in decreased xenobiotic export from cell, in Ovary, Cell Line, Tumor (PMID 29079042)
- 5-Methoxypsoralen results in decreased xenobiotic export from cell, in Mammary Glands, Human, MCF-7 Cells (PMID 29079042)
- [5-Methoxypsoralen results in decreased xenobiotic export from cell] which results in decreased export of Daunorubicin, in Stomach, Cell Line, Tumor (PMID 29079042)
- [5-Methoxypsoralen results in decreased xenobiotic export from cell] which results in decreased export of Daunorubicin, in Ovary, Cell Line, Tumor (PMID 29079042)
- [5-Methoxypsoralen results in decreased xenobiotic export from cell] which results in decreased export of Mitoxantrone, in Mammary Glands, Human, MCF-7 Cells (PMID 29079042)
